Ortholog: CRISPR-associated endonuclease Csn1
KEGG ortholog K09952
Symbol: csn1, cas9
EC: 3.1.-.-

## Functional classification
- KEGG Orthology (KO) > Brite Hierarchies > Protein families: signaling and cellular processes > Prokaryotic defense system
- Prokaryotic defense system > CRISPR-Cas system > Type II CRISPR-Cas system > Type II signiture cas proteins

## Cross-references
- COG: COG3513

## References
- Deltcheva E et al. CRISPR RNA maturation by trans-encoded small RNA and host factor RNase III. Nature 471:602-7 (2011) doi:10.1038/nature09886
